Gatc (MGI:MGI:1923776)
GO-CAM causal activity model. Organism: Mus musculus.

Other statements:
- Gatc (located in mitochondrion) [PMID 18614015]